L-isoleucine biosynthesis in Syntrophomonas wolfei subsp. wolfei (strain DSM 2245B / Goettingen)

Class: Amino-acid biosynthesis

Sub-pathway: L-isoleucine from 2-oxobutanoate
Step 2 of 4: Ketol-acid reductoisomerase (NAD(P)(+)), gene ilvC (Swol_2144), UniProt Q0AV19, EC 1.1.1.383
  (2R)-2,3-dihydroxy-3-methylbutanoate + NAD(+) = (2S)-2-acetolactate + NADH + H(+) [RHEA:30627] PMID:25172159
  (2R)-2,3-dihydroxy-3-methylbutanoate + NADP(+) = (2S)-2-acetolactate + NADPH + H(+) [RHEA:22068] PMID:25172159
  Cofactors: Mg(2+)
  Evidence for the pathway: by sequence model
